Reaction: water (CHEBI:15377) + Ala-Gly (CHEBI:73757) => alanine (CHEBI:16449) + glycine (CHEBI:15428)

Catalytic residues:
- Ser119 (Ser119 in PDB 1jhf chain A, CATH 2.10.109.10), main-N: electrostatic stabiliser
- Ser119 (Ser119 in PDB 1jhf chain A, CATH 2.10.109.10): nucleofuge, nucleophile, proton acceptor, proton donor
- Glu152 (Glu152 in PDB 1jhf chain A, CATH 2.10.109.10): electrostatic stabiliser
- Met118 (Met118 in PDB 1jhf chain A, CATH 2.10.109.10), main-N: electrostatic stabiliser
- Lys156 (Lys156 in PDB 1jhf chain A, CATH 2.10.109.10): proton acceptor, proton donor

Mechanism proposal 1 (rating 3 of 3): Ser 119 is activated on being deprotonated by Lys 156, and nucleophilically attacks the carbonyl of the scissile peptide bond, forming a negatively charged tetrahedral intermediate. The protonated form of Lys 156 is stabilised through hydrogen bonding to the side chain of Glu 152. The intermediate is stabilised by the oxyanion hole formed by the backbone NH's of Ser 119 and Met 118. The oxyanion hole itself is stabilised by hydrogen bonding to the main chain of Gly 117, the side chain of Asp 127 and a solvent molecule. The carbonyl reforms with the loss of an amino group, which is protonated by the previously protonated Lys 156. Lys 156 then activates a water molecule, acting as a general base, and the water molecule nucleophilically attacks the carbonyl of the scissile bond, forming a negatively charged, tetrahedral intermediate. This intermediate is again stabilised by the oxyanion hole. The carbonyl is reformed again to form the product, and the leaving group, Ser 119, is protonated by the protonated Lys 156.
Step 1. Ser 119 is activated when it is deprotonated by Lys 156, and nucleophilically attacks the carbonyl of the scissile peptide bond, forming a negatively charged tetrahedral intermediate. Glu 152 hydrogen bonds to Lys 156 to stabilise it and enable it to accept a proton.
Step 2. The oxyanion initiates an elimination which results in the cleavage of the peptide bond. The N-terminal product is then protonated by Lys 156.
Step 3. Lys 156 abstracts a proton from a water, activating it to attack the carbon of the ester bond in a nucleophilic addition.
Step 4. The tetrahedral intermediate collapse again resulting the release of Ser 119 which then accepts a proton from Lys 156 which returns the enzyme to its native state.
Chemical components: bimolecular nucleophilic addition, overall product formed, native state of enzyme regenerated, proton transfer, unimolecular elimination by the conjugate base, intermediate collapse, overall reactant used, intermediate formation, rate-determining step
References: (PMID:3108885); (PMID:11551506)

The enzyme is repressor LexA (EC 3.4.21.88), M-CSA entry 724. Reference protein: lexA (P0A7C2) of Escherichia coli (strain K12).
LexA repressor (LexA) from Escherichia coli hydrolyses the specific peptide bond between Alanine and Glycine residues. It is of the peptidase S24 family. It can take two conformations; cleavable and non cleavable. In the non cleavable conformer, the Ala 84 - Gly 85 peptide bond lies about 20 angstroms away from the active site. In the cleavable conformer, part of the protein, the Ala 84 - Gly 85 peptide bond lies directly adjacent to the active site. In this case, LexA will cleave itself and become denatured. This function allows LexA to control the SOS response of E. coli to conditions that damage DNA or inhibit DNA replication.
